Aminosugars metabolism in Cricetulus griseus
Subsystem of iCHOv1_DG44, a genome-scale metabolic model of Cricetulus griseus. It holds 2 reactions and 2 genes.
The model file names no subsystems; reactions are grouped by the subsystem or pathway that their identifiers have in BiGG, VMH, KEGG or MetaCyc, so a group may be only a fragment of its pathway.

1. N acetylglucosamine 6 phosphate synthase (ACGAM6PS), EC 2.3.1.4
   Acetyl-CoA + D-Glucosamine 6-phosphate -> N-Acetyl-D-glucosamine 6-phosphate + CoA + H+  (cytosol)
   Genes: Gnpnat1

2. Phosphoacetylglucosamine mutase (ACGAMPM), EC 5.4.2.3
   N-Acetyl-D-glucosamine 6-phosphate <-> N-Acetyl-D-glucosamine 1-phosphate  (cytosol)
   Genes: Pgm3

Genes: Gnpnat1, Pgm3